GPR151 (Homo sapiens): relations recorded in Comparative Toxicogenomics Database

GPR151 is affected by benzo[a]pyrene [PMID 27901495].